PHO5 (SGD:S000000297)
Organism: Saccharomyces cerevisiae S288C
Type: Gene Ontology causal activity model

Annotated activities:
- PHO5 has acid phosphatase activity [PMID 8817921]
- PHO5 acts in regulation of cell size [PMID 12089449]
- PHO5 acts in phosphate-containing compound metabolic process [PMID 16278456]
- PHO5 acts in cellular response to phosphate starvation [PMID 16278456]
- PHO5 has nucleoside triphosphate diphosphatase activity [PMID 16278456]
- PHO5 has ribonucleoside triphosphate phosphatase activity [PMID 16278456]
Other statements:
- PHO5 (located in cell periphery) [PMID 26928762]
- PHO5 (located in fungal-type cell wall) [PMID 3537693]